Pathway figure: Phylogenetic structure of the cholesterol biosynthesis pathway
Paper: Metabolic innovations towards the human lineage. Shiri Freilich, et al. BMC Evol Biol. 2008;8:247-247. PMC2553087, F4

Caption: Phylogenetic structure of the cholesterol biosynthesis pathway. Diagram construction and display conventions as in Figure 2.
